Organism: Beijerinckia indica subsp. indica (strain ATCC 9039 / DSM 1715 / NCIMB 8712)

Sub-pathway: L-histidine from 5-phospho-alpha-D-ribose 1-diphosphate
Step 4 of 9: 1-(5-phosphoribosyl)-5-[(5-phosphoribosylamino)methylideneamino] imidazole-4-carboxamide isomerase, gene hisA (Bind_0246), UniProt B2ICL3, EC 5.3.1.16
  1-(5-phospho-beta-D-ribosyl)-5-[(5-phospho-beta-D-ribosylamino)methylideneamino]imidazole-4-carboxamide = 5-[(5-phospho-1-deoxy-D-ribulos-1-ylimino)methylamino]-1-(5-phospho-beta-D-ribosyl)imidazole-4-carboxamide [RHEA:15469]
  Location: Cytoplasm
  Evidence for the pathway: by sequence model
Step 5 of 9: Imidazole glycerol phosphate synthase subunit HisF, gene hisF (Bind_0243), UniProt B2ICL0, EC 4.3.2.10
  5-[(5-phospho-1-deoxy-D-ribulos-1-ylimino)methylamino]-1-(5-phospho-beta-D-ribosyl)imidazole-4-carboxamide + L-glutamine = D-erythro-1-(imidazol-4-yl)glycerol 3-phosphate + 5-amino-1-(5-phospho-beta-D-ribosyl)imidazole-4-carboxamide + L-glutamate + H(+) [RHEA:24793]
  Location: Cytoplasm
  Function: IGPS catalyzes the conversion of PRFAR and glutamine to IGP, AICAR and glutamate. The HisF subunit catalyzes the cyclization activity that produces IGP and AICAR from PRFAR using the ammonia provided by the HisH subunit.
  Evidence for the pathway: by sequence model
Step 6 of 9: Imidazoleglycerol-phosphate dehydratase, gene hisB (Bind_0249), UniProt B2ICL6, EC 4.2.1.19
  D-erythro-1-(imidazol-4-yl)glycerol 3-phosphate = 3-(imidazol-4-yl)-2-oxopropyl phosphate + H2O [RHEA:11040]
  Location: Cytoplasm
  Evidence for the pathway: by sequence model
Step 7 of 9: Histidinol-phosphate aminotransferase, gene hisC (Bind_0307), UniProt B2IDA4, EC 2.6.1.9
  L-histidinol phosphate + 2-oxoglutarate = 3-(imidazol-4-yl)-2-oxopropyl phosphate + L-glutamate [RHEA:23744]
  Cofactors: pyridoxal 5'-phosphate
  Evidence for the pathway: by sequence model

Pathway: L-histidine biosynthesis (amino-acid biosynthesis) in Beijerinckia indica subsp. indica (strain ATCC 9039 / DSM 1715 / NCIMB 8712).
